Relations of Homo sapiens IMPDH1P10 in Comparative Toxicogenomics Database, through Pathway Commons

IMPDH1P10 is affected by benzo[a]pyrene [PMID 32234424].